EC 1.1.1.41: isocitrate dehydrogenase (NAD+) (BRENDA) (part 2 of 6)

Protein in Saccharomyces cerevisiae: studied in [Plaut 1963, Gabriel 1991, Panisko 2001, Anderson 2000, Anderson 2002, Lin 2002, Lin 2003, Hu 2006a, Anderson 2005, Hu 2006c, Lin 2008, Taylor 2008, Garcia 2009, McAlister-Henn 2012, Lin 2011]; IDH2 (P28241), IDH1 (P28834) (IDH2 (P28241): IDH2; IDH1 (P28834): IDH1) [Hu 2006b]
Natural substrates and products in Saccharomyces cerevisiae: isocitrate + NAD+ -> 2-oxoglutarate + CO2 + NADH + H+ [Plaut 1963, Gabriel 1991, Panisko 2001, Anderson 2000, McAlister-Henn 2012]; isocitrate + NAD+ -> 2-oxoglutarate + CO2 + NADH + H+ (enzyme has a regulatory role in the tricarboxylic cycle) [Anderson 2002]; allosteric regulation, enzyme specifically binds to 5'-untranslated regions of yeast mitochondrial mRNAs, and transcripts containing these regions allosterically inhibit the enzyme, which can be relieved by activator AMP in presence of isocitrate, complex formation, overview [Anderson 2002]; DL-isocitrate + NAD+ -> 2-oxoglutarate + CO2 + NADH [Lin 2002]; isocitrate + NAD+ -> 2-oxoglutarate + CO2 + NADH + H+ (enzyme performs the rate-limiting step in the mitochondrial tricarboxylic cycle and is subject to complex allosteric regulation) [Lin 2003]; D-isocitrate + NAD+ -> 2-oxoglutarate + CO2 + NADH [Lin 2011]
Substrates and products in Saccharomyces cerevisiae: isocitrate + NAD+ -> 2-oxoglutarate + CO2 + NADH + H+ [Anderson 2002, Hu 2006b]; DL-isocitrate + NAD+ -> 2-oxoglutarate + CO2 + NADH (isocitrate binds at 2 functionally distinct sites) [Lin 2002]; D-isocitrate + NAD+ -> 2-oxoglutarate + CO2 + NADH (catalytic residues binding isocitrate are located on subunit IDH2, while regulatory residues binding isocitrate are located on subunit IDH1) [Lin 2003]; D-isocitrate + NAD+ => 2-oxoglutarate + CO2 + NADH [Hu 2006b, Anderson 2005, Hu 2006c]; D-isocitrate + NAD+ -> 2-oxoglutarate + CO2 + NADH [Garcia 2009]
Cofactors in Saccharomyces cerevisiae: NAD+ [Plaut 1963, Gabriel 1991, Panisko 2001, Anderson 2000, Anderson 2005, Hu 2006c, Garcia 2009, McAlister-Henn 2012]; NAD+ (dependent on) [Anderson 2002]; NAD+ (specific for) [Lin 2002]; NAD+ (specific for, binding site at subunit IDH2) [Lin 2003]; NAD+ (specific for NAD+) [Lin 2008]; NAD+ (dependent on, one NAD+ site per enzyme tetramer, two functional NAD+ binding sites in the wild-type enzyme) [Lin 2011]; NAD+ (two NAD+ binding sites located on subunit IDH2) [Lin 2011]
Metals and ions in Saccharomyces cerevisiae: Mg2+ [Plaut 1963, Gabriel 1991, Panisko 2001, Anderson 2002, Lin 2002, Hu 2006c]; Mn2+ (requires divalent cations) [Plaut 1963]; Mg2+ (binding site at subunit IDH2, active site) [Lin 2003]; Mg2+ (required) [McAlister-Henn 2012]; Mg2+ (required, activates) [Lin 2011]
Activators (+) in Saccharomyces cerevisiae: AMP [Plaut 1963, Anderson 2000]; AMP (activation of the enzyme and reduction of enzyme inhibition by mitochondrial mRNA, highly enhanced by presence of isocitrate, complex formation, overview) [Anderson 2002]; AMP (allosteric activation) [Lin 2002]; AMP (allosteric activator, binding site at subunit IDH1) [Lin 2003]; NAD+ [Anderson 2005]; AMP (allosteric activation, binds to subunit IDH1) [McAlister-Henn 2012]; AMP (allosteric activation, isocitrate binding is essential for binding of AMP to IDH1 subunits) [Lin 2011]; AMP (four AMP binding sites located on subunit IDH2) [Lin 2011]; DTT [Lin 2011]; DTT (decreases disulfide content of the enzyme, kinetics of enzyme mutants in presence or absence of DTT, overview) [Lin 2011]
Inhibitors (-) in Saccharomyces cerevisiae: CN- [Plaut 1963]; molybdate [Plaut 1963]; N3- [Plaut 1963]; beta-mercapto-alpha-ketoglutarate (inhibition in presence and absence of AMP, competitive inhibition) [Gabriel 1991]; citrate (with constant concentrations of isocitrate, NAD+ and Mg2+ up to 10 mM and without AMP, citrate is an activator) [Gabriel 1991]; D,L-hibiscusate (with constant concentrations of isocitrate, NAD+ and Mg2+ up to 10 mM and without AMP, D,L-hibiscusate is an activator) [Gabriel 1991]; D,L-threo-alpha-methylisocitrate (inhibition in presence and absence of AMP, competitive inhibition) [Gabriel 1991]; D-malate (inhibition only in absence of AMP) [Gabriel 1991]; D-Tartrate (inhibition only in absence of AMP) [Gabriel 1991]; Fluorocitrate (with constant concentrations of isocitrate, NAD+ and Mg2+ up to 10 mM and without AMP, fluorocitrate is an activator) [Gabriel 1991]; fumarate (inhibition only in absence of AMP) [Gabriel 1991]; homocitrate (inhibition only in absence of AMP) [Gabriel 1991]; L-garciniate (inhibition in presence and absence of AMP) [Gabriel 1991]; L-hibiscusate (with constant concentrations of isocitrate, NAD+ and Mg2+ up to 10 mM and without AMP, L-hibiscusate is an activator) [Gabriel 1991]; L-malate (inhibition only in absence of AMP, competitive inhibition) [Gabriel 1991]; L-Tartrate (inhibition only in absence of AMP) [Gabriel 1991]; Maleate (inhibition only in absence of AMP) [Gabriel 1991]; malonate (inhibition only in absence of AMP) [Gabriel 1991]; succinate (inhibition only in absence of AMP) [Gabriel 1991]; mitochondrial COX2 UTR RNA [Anderson 2000]; mRNA (enzyme specifically binds to 5'-untranslated regions of yeast mitochondrial mRNAs, and transcripts containing these regions allosterically inhibit the enzyme, which can be relieved by activator AMP in presence of isocitrate, complex formation, overview) [Anderson 2002]; 130-nucleotide transcript containing the 5'-untranslated regions of the yeast mitochondrial COX2 mRNA (inhibition with a 50% reduction in activity observed with 40 nM mRNA) [Anderson 2005]; Diamide (treatment of the affinity-purified enzyme with diamide results in the formation of disulfide bonds and in decreased activity for the wild type enzyme, the effect is reversible by the addition of dithiothreitol) [Garcia 2009]; Diamide (increases disulfide content of the enzyme) [Lin 2011]
KM in Saccharomyces cerevisiae: 0.11 mM for D,L-isocitrate [Plaut 1963]; kinetics and ligand binding [Lin 2002, Lin 2003]; NAD+-specific D-isocitrate dehydrogenase is an allosterically regulated. AMP and NAD+ binding kinetics of enzyme mutants in presence or absence of DTT, overview [Lin 2011]; yeast NAD+-specific isocitrate dehydrogenase is an allosterically regulated [Lin 2011]; 0.09 mM for D-isocitrate (octameric wild-type enzyme with AMP, without DTT, pH 7.4, 24°C) [Lin 2011]; 0.1 mM for D-isocitrate (octameric enzyme mutant IDH1/IDH2C150S with AMP, with or without DTT, pH 7.4, 24°C) [Lin 2011]; 0.1 mM for D-isocitrate (octameric wild-type enzyme with AMP and DTT, pH 7.4, 24°C) [Lin 2011]; 0.17 mM for D-isocitrate (octameric enzyme mutant IDH1/IDH2C56S/C150S/C242S with AMP, without DTT, pH 7.4, 24°C) [Lin 2011]; 0.19 mM for D-isocitrate (octameric enzyme mutant IDH1/IDH2C56S/C150S/C242S with AMP and DTT, pH 7.4, 24°C) [Lin 2011]; 0.2 mM for D-isocitrate (octameric enzyme mutant IDH1/IDH2C56S/C242S with AMP and DTT, pH 7.4, 24°C) [Lin 2011]; 0.32 mM for D-isocitrate (octameric enzyme mutant IDH1/IDH2C56S/C242S with AMP, without DTT, pH 7.4, 24°C) [Lin 2011]; 0.48 mM for D-isocitrate (octameric enzyme IDH1G15D/IDH2 with AMP and DTT, pH 7.4, 24°C) [Lin 2011]; 0.5 mM for D-isocitrate (octameric enzyme IDH1G15D/IDH2 with AMP, without DTT, pH 7.4, 24°C) [Lin 2011]; 0.51 mM for D-isocitrate (octameric wild-type enzyme without AMP, with DTT, pH 7.4, 24°C) [Lin 2011]; 0.53 mM for D-isocitrate (octameric enzyme mutant IDH1/IDH2C150S without AMP and DTT, pH 7.4, 24°C) [Lin 2011]; 0.54 mM for D-isocitrate (octameric enzyme mutant IDH1/IDH2C150S without AMP, with DTT, pH 7.4, 24°C) [Lin 2011]; 0.56 mM for D-isocitrate (octameric wild-type enzyme without AMP and DTT, pH 7.4, 24°C) [Lin 2011]; 1.01 mM for D-isocitrate (octameric enzyme mutant IDH1G15D/IDH2 without AMP and DTT, pH 7.4, 24°C) [Lin 2011]; 1.03 mM for D-isocitrate (octameric enzyme mutant IDH1/IDH2C56S/C150S/C242S without AMP, with or without DTT, pH 7.4, 24°C) [Lin 2011]; 1.19 mM for D-isocitrate (octameric enzyme IDH1G15D/IDH2 without AMP, with DTT, pH 7.4, 24°C) [Lin 2011]; 1.3 mM for D-isocitrate (octameric enzyme mutant IDH1/IDH2C56S/C242S without AMP, with DTT, pH 7.4, 24°C) [Lin 2011]; 1.6 mM for D-isocitrate (octameric enzyme mutant IDH1/IDH2C56S/C242S without AMP and DTT, pH 7.4, 24°C) [Lin 2011]
Function in Saccharomyces cerevisiae: metabolism (yeast IDH is regulated both by allostery and by covalent formation of a disulfide bond, and these regulatory mechanisms contribute to modulation of respiratory metabolism in vivo) [McAlister-Henn 2012]; interactions between sulfhydryl side chains of IDH2 Cys150 residues limit access to eight D-isocitrate and four AMP binding sites. In the presence of dithiothreitol, all ligand binding sites except for two potential NAD+ sites can be occupied [Lin 2011]; the IDH2 Cys-150 residue controls access to isocitrate binding sites. The wild-type enzyme displays four binding sites for isocitrate and two binding sites for AMP in the absence of dithiothreitol, and these numbers increase to eight and four in the presence of dithiothreitol, respectively [Lin 2011]
Localisation in Saccharomyces cerevisiae: mitochondrion [Plaut 1963, Anderson 2002, Lin 2003, Anderson 2005, Lin 2008]
Variants in Saccharomyces cerevisiae: A108R/F136Y/T241D/N245D (site-directed mutagenesis, residues of subunit IDH1 mutant is unable to bind AMP, ligand-binding analysis) [Lin 2002]; A108R/F136Y/T241D/N245D/R114A/Y142F/D248T/D252N (site-directed mutagenesis, residues of subunit IDH1 are A108R, F136Y, T241D, and N245D, residues of subunit IDH2 are R114A, Y142F, D248T, and D252N, mutant is unable to bind AMP, ligand-binding analysis) [Lin 2002]; R114A/Y142F/D248T/D252N (site-directed mutagenesis, residues of subunit subunit IDH2, ligand-binding analysis) [Lin 2002]; S92A (site-directed mutagenesis, residue of subunit IDH1, reduction of isocitrate substrate binding sites by half, detrimental effects on isocitrate binding and respective kinetic defects in catalysis and allosteric activation by AMP, ligand-binding analysis) [Lin 2002]; S92A/S98A (site-directed mutagenesis, residue of subunit IDH1 is S92, residue of subunit IDH2 is S98, ligand-binding analysis) [Lin 2002]; S98A (site-directed mutagenesis, residue of subunit IDH2, reduction of isocitrate substrate binding sites by half, detrimental effects on isocitrate binding and respective kinetic defects in catalysis and allosteric activation by AMP, ligand-binding analysis) [Lin 2002]; D279A/D280A (site-directed mutagenesis, mutation of a IDH1 residue, reduced AMP binding, ligand-binding analysis) [Lin 2003]; D286A/I287A (site-directed mutagenesis, mutation of a IDH2 residue, highly reduced NAD+ binding, ligand-binding analysis) [Lin 2003]; H281A (site-directed mutagenesis, mutation of a IDH2 residue, mutant cannot bind NAD+, ligand-binding analysis) [Lin 2003]; R274A (site-directed mutagenesis, mutation of a IDH1 residue, reduced AMP binding, ligand-binding analysis) [Lin 2003]; I221A (residue changes in IDH2 subunits) [Hu 2006b]; I221A/V225A/V229A (mutant enzyme IDH1-IDH2(I221A/V225A/V229A) shows an about 6fold decrease in apparent affinity for isocitrate measured in the absence or presence of AMP as compared to wild-type enzyme. Mutant enzyme IDH1-IDH2 (I221A/V225A/V229A) exhibits a moderate decrease in apparent affnity for cofactor (about 2.5fold relative to wild-type) in the absence of AMP. The mutant enzyme has acquired the novel property of cooperativity with respect to NAD+, but this cooperativity is not apparent in the presence of AMP. The mutant enzyme with residue changes in only one subunit are active in vivo) [Hu 2006b]; S220A (residue changes in IDH1 subunits) [Hu 2006b]; V214A (residue changes in IDH1 subunits) [Hu 2006b]
Variants in Saccharomyces cerevisiae: V216A/S220A/V224A (IDH1(V216A/S220A/V224A)IDH2 mutant enzyme shows an about 6fold decrease in apparent affinity for isocitrate measured in the absence or presence of AMP as compared to wild-type enzyme. IDH1(V216A/S220A/V224A)IDH2 mutant enzyme exhibits a moderate decrease in apparent affnity for cofactor (about 2.5fold relative to wild-type) in the absence of AMP. The mutant enzyme has acquired the novel property of cooperativity with respect to NAD+, but this cooperativity is not apparent in the presence of AMP. The mutant enzyme with residue changes in only one subunit are active in vivo) [Hu 2006b]; V216A/S220A/V224A/I221A/V225A/V229A (in the absence of AMP, the IDH1(V216A/S220A/V224A)-IDH2(I221A/V225A/V229A) mutant enzyme demonstrates an about 30fold decrease in apparent Vmax relative to wild-type and a loss of cooperativity with respect to isocitrate and, in the presence of AMP, the apparent affinity of the enzyme for isocitrate is 35fold lower than that of the wild-type enzyme. This mutant enzyme also exhibits a significant decrease in apparent affinity for NAD+ (about 30fold in the absence of AMP and about 10fold in the presence of AMP relative to wild-type). The mutant enzyme has acquired the novel property of cooperativity with respect to NAD+, but this cooperativity is not apparent in the presence of AMP. The mutant enzyme demonstrates decreases in apparent affnity for isocitrate of about 12fold in the absence of AMP and of about 26fold in the presence of AMP relative to wild-type. For this mutant enzyme, with respect to isocitrate, allosteric activation by AMP and cooperativity in the absence of AMP are no longer apparen. The mutant enzyme is not fully functional in vivo) [Hu 2006b]; V224A (residue changes in IDH1 subunits) [Hu 2006b]; V225A (residue changes in IDH2 subunits) [Hu 2006b]; V229A (residue changes in IDH2 subunits) [Hu 2006b]; K171L (mutant IDH1K171L) [Anderson 2005]; D279A (IDH1D279A) [Hu 2006c]; D286A (IDH2D286A) [Hu 2006c]; I280A (IDH1I280A) [Hu 2006c]; I287A (IDH1I287A) [Hu 2006c]; S92A (IDH1S92A) [Hu 2006c]; S98A (IDH2S98A) [Hu 2006c]; C150S (insensitive to treatment with diamide, the presence of the IDH2 Cys-150 residue (and perhaps the potential for disulfide bond formation) may contribute to cooperativity and may also limit maximal IDH activity) [Garcia 2009]; C56S/C242S (shows activity similar to wild type enzyme and is sensitive to treatment with diamide) [Garcia 2009]; C150S (site-directed mutagenesis of subunit IDH2, disulfide bridge formation by C150 is abolished) [McAlister-Henn 2012]
Variants in Saccharomyces cerevisiae: C56S/C242S (site-directed mutagenesis of subunit IDH2, the mutation does not affect disulfide formation in the enzyme) [McAlister-Henn 2012]; D279A (site-directed mutagenesis of subunit IDH1, the mutation results in a loss of activation by AMP) [McAlister-Henn 2012]; D286A (site-directed mutagenesis of subunit IDH2, the mutation results in a dramatic reduction in Vmax primarily due to a 70fold increase in the S0.5 value for NAD+) [McAlister-Henn 2012]; G15D (site-directed mutagenesis of subunit IDH1, the tetrameric IDH1G15D/IDH2 enzyme exhibits half-site binding (two sites) for isocitrate in the absence of DTT and full-site binding (four sites) in the presence of DTT) [McAlister-Henn 2012]; I280A (site-directed mutagenesis of subunit IDH1, the mutation results in a loss of activation by AMP) [McAlister-Henn 2012]; I287A (site-directed mutagenesis of subunit IDH2, the mutation results in a dramatic reduction in Vmax primarily due to a 70fold increase in the S0.5 value for NAD+) [McAlister-Henn 2012]; C150S (an octameric IDH1/IDH2C150S mutant enzyme, that shows unaltered activity and similar kinetics compared to the wild-type enzyme) [Lin 2011]; C150S (site-directed mutagenesis, IDH1/IDH2C150S octameric enzyme) [Lin 2011]; C56S/C150S/C242S (site-directed mutagenesis, IDH1/IDH2C150S octameric enzyme) [Lin 2011]; C56S/C242S (an octameric IDH1/IDH2C56S/C242S mutant enzyme, the mutant enzyme shows a reduction in Vmax relative to that of the wild-type enzyme of about 50%, although about 30% activity is restored in the presence of dithiothreitol) [Lin 2011]; C56S/C242S (site-directed mutagenesis, IDH1/IDH2C150S octameric enzyme) [Lin 2011]; G15D (a tetrameric IDH1G15D/IDH2 mutant enzyme, that shows reduced activity and altered kinetics compared to the wild-type enzyme) [Lin 2011]
Subunits in Saccharomyces cerevisiae: octamer (alpha4beta4, IDH1 and IDH2, 4 * 38001 + 4 * 37755, SDS-PAGE) [Panisko 2001]; model of binding sites for isocitrate of the 2 different subunits [Lin 2002]; octamer (alpha4beta4, subunits are termed IDH1 and IDH2) [Lin 2002, Lin 2003]; octamer (8 * 38000) [Hu 2006a]; octamer (4 * 38001, 4 * 37755, the enzyme consists of four IDH1 and four IDH2 subunits, the basic structural unit of the enzyme is an IDH1/IDH2 heterodimer) [Hu 2006b]; octamer (4 * IDH1 + 4 * IDH2) [Hu 2006b]; octamer (the octameric enzyme is composed of four heterodimers of regulatory IDH1 and catalytic IDH2 subunits) [Garcia 2009]; subunit IDH2 contains catalytic isocitrate/Mg2+ and NAD+ binding sites whereas subunit IDH1 contains homologous binding sites, respectively, for cooperative binding of isocitrate and for allosteric binding of AMP. The subsunits share 42% sequence identity [McAlister-Henn 2012]; octamer (4 * regulatory IDH1 + 4 * catalytic IDH2 subunits) [McAlister-Henn 2012]; the enzyme is composed of four heterodimers, in two heterotetramers, of a catalytic IDH2 subunit and a regulatory IDH1 subunit, IDH octamer structure, overview [Lin 2011]; octamer (4 * 38001, subunit IDH1, + 4 * 37755, subunit IDH2, sequence calculation) [Lin 2011]; octamer (the enzyme is composed of four heterodimers of a catalytic IDH2 subunit and a regulatory IDH1 subunit) [Lin 2011]
Molecular weight in Saccharomyces cerevisiae: 37755 Da (alpha4beta4, IDH1 and IDH2, 4 * 38001 + 4 * 37755, SDS-PAGE) [Panisko 2001]; 38001 Da (alpha4beta4, IDH1 and IDH2, 4 * 38001 + 4 * 37755, SDS-PAGE) [Panisko 2001]; 303000 Da (sequence calculation) [Lin 2003]; 38000 Da (8 * 38000) [Hu 2006a]; 37755 Da (4 * 38001, 4 * 37755, the enzyme consists of four IDH1 and four IDH2 subunits, the basic structural unit of the enzyme is an IDH1/IDH2 heterodimer) [Hu 2006b]; 38001 Da (4 * 38001, 4 * 37755, the enzyme consists of four IDH1 and four IDH2 subunits, the basic structural unit of the enzyme is an IDH1/IDH2 heterodimer) [Hu 2006b]; 335000 Da (gel filtration) [Hu 2006b]; 335000 Da (wild-type enzyme, gel filtration) [Hu 2006b]; 37500 Da (IDH2, SDS-PAGE) [Hu 2006c]; 38000 Da (IDH1, SDS-PAGE) [Hu 2006c]; 45000 Da (IDHa, SDS-PAGE) [Hu 2006c]; 38000 Da (subunit IDH1, nonreducing PAGE) [Garcia 2009]; 123000 Da (disulfide bonded form of subunit IDH2, nonreducing PAGE) [Garcia 2009]; 37755 Da (4 * 38001, subunit IDH1, + 4 * 37755, subunit IDH2, sequence calculation) [Lin 2011]; 38001 Da (4 * 38001, subunit IDH1, + 4 * 37755, subunit IDH2, sequence calculation) [Lin 2011]
pH optimum in Saccharomyces cerevisiae: 7.5 [Plaut 1963]; 7.4 (assay at) [Anderson 2002, Lin 2002, Lin 2003, Lin 2011]
pH range in Saccharomyces cerevisiae: 6.5-8.5 [Plaut 1963]
Temperature optimum in Saccharomyces cerevisiae: 24 °C (assay at) [Lin 2002, Lin 2003, Lin 2011]; 7.4 °C [Hu 2006c]
Temperature range in Saccharomyces cerevisiae: 7.4-9 °C [Hu 2006c]
Storage in Saccharomyces cerevisiae: 4°C, recombinant wild-type enzyme, in affinity elution buffer containing 50 mM sodium phosphate, pH 7.5, 300 mM NaCl, and 200 mM imidazole, stable for several weeks [Lin 2002]
Crystal structure in Saccharomyces cerevisiae: hanging drop vapor diffusion method [Taylor 2008]
Cloning in Saccharomyces cerevisiae: expression of His-tagged wild-type and mutant enzymes in yeast strain IDH12DELTAL deficient in both subunits of the enzyme [Lin 2002, Lin 2003]; wild-type and mutant enzymes are expressed in a idh1DELTAidh2DELTA yeast strain which contains deletion/insertion mutations in genomic IDH1 and IDH2 loci [Hu 2006b]; expressed in Escherichia coli BL21-Gold (DE3) cells [Garcia 2009]; His-tagged enzyme expression in Escherichia coli strain BL21-Gold(DE3) [Lin 2011]
Purification in Saccharomyces cerevisiae: recombinant His-tagged wild-type and mutant enzymes from strain IDH12DELTAL by nickel affinity chromatography [Lin 2002, Lin 2003]; Ni2+-nitrilotriacetate (Ni2+-NTA) column chromatography [Hu 2006b]; Ni2+-nitrilotriacetic acid superflow resin chromatography [Anderson 2005]; Ni2+-nitrilotriacetic acid resin chromatography [Hu 2006c]; Ni-NTA column chromatography [Garcia 2009]; recombinant His-tagged enzyme from Escherichia coli strain BL21-Gold(DE3) by nickel affinity chromatography [Lin 2011]
Names used in Saccharomyces cerevisiae: IDH [Anderson 2002, Lin 2002, Lin 2003, Hu 2006a, Hu 2006b, Anderson 2005, Lin 2008, Garcia 2009]; NAD+-specific isocitrate dehydrogenase [Anderson 2002, Lin 2002, Lin 2003, Hu 2006a, Hu 2006b, Anderson 2005, Hu 2006c, Lin 2008, Taylor 2008, Garcia 2009, McAlister-Henn 2012, Lin 2011]; isocitrate dehydrogenase [Lin 2003]; IDH1 [Hu 2006c]; IDH2 [Hu 2006c]; IDHa [Hu 2006c]; NAD+-specific IDH [Taylor 2008]

Protein in Arabidopsis thaliana: Landsberg [Lin 2004]; IDH3 (O81796), IDH2 (P93032), IDH1 (Q8LFC0), IDH6 (Q8LG77), IDH5 (Q945K7) (IDH3 (O81796): isocitrate dehydrogenase (NAD) regulatory subunit 3, mitochondrial (precursor); IDH2 (P93032): isocitrate dehydrogenase (NAD) regulatory subunit 2, mitochondrial (precursor); IDH1 (Q8LFC0): isocitrate dehydrogenase (NAD) regulatory subunit 1, mitochondrial (precursor); IDH6 (Q8LG77): isocitrate dehydrogenase (NAD) catalytic subunit 6, mitochondrial (precursor); IDH5 (Q945K7): isocitrate dehydrogenase (NAD) catalytic subunit 5, mitochondrial (precursor)) [Lemaitre 2006]; IDH2 (P93032), IDH1 (Q8LFC0), IDH5 (Q945K7) [Lemaitre 2007]
Natural substrates and products in Arabidopsis thaliana: isocitrate + NAD+ -> 2-oxoglutarate + CO2 + NADH + H+ (key enzyme in the Krebs cycle) [Lin 2004]
Substrates and products in Arabidopsis thaliana: isocitrate + NAD+ -> 2-oxoglutarate + CO2 + NADH + H+ (subunit IDH-I can substitute for a deficient mutant subunit IDH-II) [Lin 2004]; D-isocitrate + NAD+ -> 2-oxoglutarate + CO2 + NADH [Lemaitre 2006]
Cofactors in Arabidopsis thaliana: NAD+ (dependent on) [Lin 2004]; NAD+ [Lemaitre 2006]
Metals and ions in Arabidopsis thaliana: Mg2+ [Lin 2004]
Specific activity in Arabidopsis thaliana: 0.092 µmol/min/mg (partially purified enzyme, idh-II mutant) [Lin 2004]; 0.169 µmol/min/mg (partially purified enzyme, wild-type) [Lin 2004]
Localisation in Arabidopsis thaliana: mitochondrion [Lin 2004, Lemaitre 2006]
Source tissue in Arabidopsis thaliana: flower [Lin 2004, Lemaitre 2006]; leaf [Lin 2004, Lemaitre 2006]; plant (from liquid shaker cultures) [Lin 2004]; root [Lin 2004]; silique (young) [Lin 2004]; stem [Lin 2004, Lemaitre 2006]; callus [Lemaitre 2006]; carpel [Lemaitre 2006]; cell suspension culture [Lemaitre 2006]; cotyledon [Lemaitre 2006]; hypocotyl [Lemaitre 2006]; inflorescence [Lemaitre 2006]; leaf (in leaves, the IDH genes are highly expressed in the veins, and to a lesser extent in mesophyll cells. Cauline leaf, rosette, juvenile leaf, adult leaf) [Lemaitre 2006]; leaf (in leaves, the IDH genes are highly expressed in the veins, and to a lesser extent in mesophyll cells. Cauline leaf, rosette, juvenile leaf, adult leaf, senescent leaf) [Lemaitre 2006]; node [Lemaitre 2006]; petal [Lemaitre 2006]; petiole [Lemaitre 2006]; plant pedicel [Lemaitre 2006]; pollen [Lemaitre 2006]; pollen (At4g35650 is not expressed in vegetative organs but is mainly expressed in the pollen) [Lemaitre 2006]; radicle [Lemaitre 2006]; root (lateral root and elongation zone) [Lemaitre 2006]; seed [Lemaitre 2006]; seedling [Lemaitre 2006]; sepal [Lemaitre 2006]; shoot (apex) [Lemaitre 2006]; silique [Lemaitre 2006]; stamen [Lemaitre 2006]
Variants in Arabidopsis thaliana: construction of a knockout mutant of subunit IDH-II, disruption by dissociation insertion element, mutant strain shows normal growth and development, but reduced enzyme activity in mitochondria compared to the wild-type plants, no altered phenotype of the mutant plants, but slightly reduced growth [Lin 2004]; characterization of three IDH mutants corresponding to an insertion into a different IDH gene (At5g03290, idhv. At4g35260, idhi. At2g17130, idhii). Analysis of IDH mRNA and protein show that each mutant lacks the corresponding gene products. Leaf IDH activity is reduced by 92%, 60%, and 43% for idhv, idhi, and idhii, respectively [Lemaitre 2007]
Subunits in Arabidopsis thaliana: subunit IDH-I can substitute for a deficient mutant subunit IDH-II [Lin 2004]
Molecular weight in Arabidopsis thaliana: 32850 Da (IDH IV, without the predicted mitochondrial target peptide, calculated from sequence of amino acids) [Lemaitre 2006]; 35910 Da (IDH III, without the predicted mitochondrial target peptide, calculated from sequence of amino acids) [Lemaitre 2006]; 36040 Da (IDH VI, without the predicted mitochondrial target peptide, calculated from sequence of amino acids) [Lemaitre 2006]; 36200 Da (IDH V, without the predicted mitochondrial target peptide, calculated from sequence of amino acids) [Lemaitre 2006]; 36810 Da (IDH II, without the predicted mitochondrial target peptide, calculated from sequence of amino acids) [Lemaitre 2006]; 38900 Da (IDH I, without the predicted mitochondrial target peptide, calculated from sequence of amino acids) [Lemaitre 2006]; 39590 Da (IDH II, with the predicted mitochondrial target peptide, calculated from sequence of amino acids) [Lemaitre 2006]; 39630 Da (IDH I, with the predicted mitochondrial target peptide, calculated from sequence of amino acids) [Lemaitre 2006]; 39960 Da (IDH III, with the predicted mitochondrial target peptide, calculated from sequence of amino acids) [Lemaitre 2006]; 40580 Da (IDH VI, with the predicted mitochondrial target peptide, calculated from sequence of amino acids) [Lemaitre 2006]; 40620 Da (IDH V, with the predicted mitochondrial target peptide, calculated from sequence of amino acids) [Lemaitre 2006]
pH optimum in Arabidopsis thaliana: 7.5 (assay at) [Lin 2004]
Cloning in Arabidopsis thaliana: gene idh-II [Lin 2004]; expressed in Saccharomyces cerevisiae [Lemaitre 2006]
Purification in Arabidopsis thaliana: mitochondrial preparation [Lin 2004]
Names used in Arabidopsis thaliana: IDH [Lin 2004, Lemaitre 2006]; NAD+-dependent isocitrate dehydrogenase [Lin 2004]; At2g17130 [Lemaitre 2006, Lemaitre 2007]; At4g35260 [Lemaitre 2006, Lemaitre 2007]; At4g35650 [Lemaitre 2006]; At5g03290 [Lemaitre 2006, Lemaitre 2007]; AtIDH I [Lemaitre 2006]; AtIDH II [Lemaitre 2006]; AtIDH V [Lemaitre 2006]; AtIDH VI [Lemaitre 2006]; IDH I [Lemaitre 2006]; IDH II [Lemaitre 2006]; IDH III [Lemaitre 2006]; IDH IV [Lemaitre 2006]; IDH V [Lemaitre 2006]; NAD-dependent isocitrate dehydrogenase [Lemaitre 2006, Lemaitre 2007]; IDH-I [Lemaitre 2007]; IDH-II [Lemaitre 2007]; IDH-V [Lemaitre 2007]; IDH1 [Lemaitre 2007]; IDH2 [Lemaitre 2007]; IDH5 [Lemaitre 2007]

Protein in Streptococcus mutans: studied in [Wang 2013]
Natural substrates and products in Streptococcus mutans: DL-isocitrate + NAD+ <=> 2-oxoglutarate + CO2 + NADH [Wang 2013]
Substrates and products in Streptococcus mutans: the enzyme is also active with NADP+ and NADPH, cf. EC 1.1.1.42 [Wang 2013]
Cofactors in Streptococcus mutans: the enzyme is also active with NADP+ and NADPH, cf. EC 1.1.1.42 [Wang 2013]; NAD+ [Wang 2013]; NADH [Wang 2013]
Metals and ions in Streptococcus mutans: Mn2+ (best divalent cation) [Wang 2013]; the enzyme is dependent on divalent cations [Wang 2013]
Inhibitors (-) in Streptococcus mutans: Ca2+ [Wang 2013]; Co2+ [Wang 2013]; Cu2+ [Wang 2013]; Ni2+ [Wang 2013]; Zn2+ [Wang 2013]
KM in Streptococcus mutans: 0.075 mM for DL-isocitrate (pH 7.5, 37°C, recombinant wild-type enzyme) [Wang 2013]; 0.143 mM for DL-isocitrate (pH 7.5, 37°C, recombinant enzyme mutant S102G) [Wang 2013]; 0.148 mM for DL-isocitrate (pH 7.5, 37°C, recombinant enzyme mutant S102A) [Wang 2013]; 0.15 mM for DL-isocitrate (pH 7.5, 37°C, recombinant enzyme mutant S102T) [Wang 2013]; 0.154 mM for NAD+ (pH 7.5, 37°C, recombinant enzyme) [Wang 2013]; 0.246 mM for NAD+ (pH 7.5, 37°C, recombinant enzyme mutant S102A) [Wang 2013]; 0.295 mM for NAD+ (pH 7.5, 37°C, recombinant enzyme mutant S102G) [Wang 2013]; 0.35 mM for NAD+ (pH 7.5, 37°C, recombinant enzyme mutant S102T) [Wang 2013]; 0.385 mM for DL-isocitrate (pH 7.5, 37°C, recombinant enzyme mutant S102Y) [Wang 2013]; 1.56 mM for NAD+ (pH 7.5, 37°C, recombinant enzyme mutant S102Y) [Wang 2013]
kcat in Streptococcus mutans: 1.5 s-1 for DL-isocitrate (pH 7.5, 37°C, recombinant enzyme mutant S102Y) [Wang 2013]; 3 s-1 for NAD+ (pH 7.5, 37°C, recombinant enzyme mutant S102A) [Wang 2013]; 3.3 s-1 for DL-isocitrate (pH 7.5, 37°C, recombinant enzyme mutant S102A) [Wang 2013]; 3.5 s-1 for NAD+ (pH 7.5, 37°C, recombinant enzyme mutant S102Y) [Wang 2013]; 4 s-1 for DL-isocitrate (pH 7.5, 37°C, recombinant enzyme mutant S102G) [Wang 2013]; 9.1 s-1 for NAD+ (pH 7.5, 37°C, recombinant enzyme mutant S102G) [Wang 2013]; 25 s-1 for DL-isocitrate (pH 7.5, 37°C, recombinant enzyme mutant S102T) [Wang 2013]; 56 s-1 for NAD+ (pH 7.5, 37°C, recombinant wild-type enzyme) [Wang 2013]; 59 s-1 for NAD+ (pH 7.5, 37°C, recombinant enzyme mutant S102T) [Wang 2013]; 124 s-1 for DL-isocitrate (pH 7.5, 37°C, recombinant wild-type enzyme) [Wang 2013]
kcat/KM in Streptococcus mutans: 0.000002 mM-1 s-1 for NAD+ (pH 7.5, 37°C, recombinant enzyme mutant S102Y) [Wang 2013]; 0.000004 mM-1 s-1 for DL-isocitrate (pH 7.5, 37°C, recombinant enzyme mutant S102Y) [Wang 2013]; 0.00001 mM-1 s-1 for NAD+ (pH 7.5, 37°C, recombinant enzyme mutant S102A) [Wang 2013]; 0.000022 mM-1 s-1 for DL-isocitrate (pH 7.5, 37°C, recombinant enzyme mutant S102A) [Wang 2013]; 0.000028 mM-1 s-1 for DL-isocitrate (pH 7.5, 37°C, recombinant enzyme mutant S102G) [Wang 2013]; 0.00003 mM-1 s-1 for NAD+ (pH 7.5, 37°C, recombinant enzyme mutant S102G) [Wang 2013]; 0.00017 mM-1 s-1 for NAD+ (pH 7.5, 37°C, recombinant enzyme mutant S102T) [Wang 2013]; 0.00017 mM-1 s-1 for DL-isocitrate (pH 7.5, 37°C, recombinant enzyme mutant S102T) [Wang 2013]; 0.00036 mM-1 s-1 for NAD+ (pH 7.5, 37°C, recombinant enzyme) [Wang 2013]; 0.00165 mM-1 s-1 for DL-isocitrate (pH 7.5, 37°C, recombinant wild-type enzyme) [Wang 2013]
Function in Streptococcus mutans: evolution (the ancient NAD-dependent IDHs might be the underlying origin of phosphorylation mechanism used by their bacterial NADP-dependent homologues) [Wang 2013]; Ser102 plays an important role in substrate binding and is required for the enzyme function [Wang 2013]
Post-translational modification in Streptococcus mutans: phosphoprotein (catalytically important phosphorylation site at Ser102) [Wang 2013]
Variants in Streptococcus mutans: S102A (site-directed mutagenesis, the mutant shows decreased affinity for isocitrate and 3.3% of wild-type activity) [Wang 2013]; S102G (site-directed mutagenesis, the mutant shows decreased affinity for isocitrate and 2.8% of wild-type activity) [Wang 2013]; S102T (site-directed mutagenesis, the mutant shows decreased affinity for isocitrate and 16% of wild-type activity) [Wang 2013]; S102Y (site-directed mutagenesis, the mutant shows decreased affinity for isocitrate and 1.1% of wild-type activity) [Wang 2013]
Subunits in Streptococcus mutans: homodimer [Wang 2013]
Molecular weight in Streptococcus mutans: 70000 Da (recombinant enzyme, gel filtration) [Wang 2013]
pH optimum in Streptococcus mutans: 7.8 [Wang 2013]
pH range in Streptococcus mutans: 7.2-9.2 (activity range, profile overview) [Wang 2013]
Temperature optimum in Streptococcus mutans: 45 °C [Wang 2013]
Temperature range in Streptococcus mutans: 25-55 °C (activity range, profile overview) [Wang 2013]
Thermal stability in Streptococcus mutans: 40 °C (purified recombinant enzyme, stable up to, rapid inactivation above) [Wang 2013]; 50 °C (purified recombinant enzyme, inactivation) [Wang 2013]
Cloning in Streptococcus mutans: gene idh, expression of wild-type and mutant enzymes in Escherichia coli glutamate auxotrophic strain Dicd::kanr fused to gene icd, the endogenous icd gene is replaced by the kanamycin resistance gene, the wild-type phenotype of the icd defective strain on minimal medium without glutamate is restored [Wang 2013]
Purification in Streptococcus mutans: recombinant wild-type and mutant enzymes from Escherichia coli [Wang 2013]
Names used in Streptococcus mutans: IDH [Wang 2013]

References:
[Plaut 1963] Plaut, G.W.E. Isocitrate dehydrogenase (1963), The Enzymes, 2nd Ed. (Boyer, P. D. , Lardy, H. , Myrbäck, K. , eds. ), 7, 105-126.
[Gabriel 1991] Gabriel, J.L.; Plaut, G.W.E. Kinetic regulation of yeast NAD-specific isocitrate dehydrogenase by citrate (1991), Biochemistry, 30, 2594-2599.
[Panisko 2001] Panisko, E.A.; McAllister-Henn, L. Subunit interactions of yeast NAD+-specific isocitrate dehydrogenase (2001), J. Biol. Chem., 276, 1204-1210.
[Anderson 2000] Anderson, S.L.; Minard, K.I.; McAllister-Henn, L. Allosteric inhibition of NAD+-specific isocitrate dehydrogenase by a mitochondrial mRNA (2000), Biochemistry, 39, 5623-5629.
[Anderson 2002] Anderson, S.L.; Schirf, V.; McAlister-Henn, L. Effect of AMP on mRNA binding by yeast NAD+-specific isocitrate dehydrogenase (2002), Biochemistry, 41, 7065-7073.
[Lin 2002] Lin, A.P.; McAlister-Henn, L. Isocitrate binding at two functionally distinct sites in yeast NAD+-specific isocitrate dehydrogenase (2002), J. Biol. Chem., 277, 22475-22483.
[Lin 2003] Lin, A.P.; McAlister-Henn, L. Homologous binding sites in yeast isocitrate dehydrogenase for cofactor (NAD+) and allosteric activator (AMP) (2003), J. Biol. Chem., 278, 12864-12872.
[Lin 2004] Lin, M.; Behal, R.H.; Oliver, D.J. Characterization of a mutation in the IDH-II subunit of the NAD+-dependent isocitrate dehydrogenase from Arabidopsis thaliana (2004), Plant Sci., 166, 983-988.
[Hu 2006a] Hu, G.; Taylor, A.B.; McAlister-Henn, L.; Hart, P.J. Crystallization and preliminary x-ray crystallographic analysis of yeast NAD+-specific isocitrate dehydrogenase. [Erratum to document cited in CA143:301281] (2006), Acta Crystallogr. Sect. F, F62, 709.
[Hu 2006b] Hu, G.; McAlister-Henn, L. Novel allosteric properties produced by residue substitutions in the subunit interface of yeast NAD+-specific isocitrate dehydrogenase (2006), Arch. Biochem. Biophys., 453, 207-216.
[Anderson 2005] Anderson, S.L.; Lin, A.P.; McAlister-Henn, L. Analysis of interactions with mitochondrial mRNA using mutant forms of yeast NAD(+)-specific isocitrate dehydrogenase (2005), Biochemistry, 44, 16776-16784.
[Hu 2006c] Hu, G.; Lin, A.P.; McAlister-Henn, L. Physiological consequences of loss of allosteric activation of yeast NAD+-specific isocitrate dehydrogenase (2006), J. Biol. Chem., 281, 16935-16942.
[Lemaitre 2006] Lemaitre, T.; Hodges, M. Expression analysis of Arabidopsis thaliana NAD-dependent isocitrate dehydrogenase genes shows the presence of a functional subunit that is mainly expressed in the pollen and absent from vegetative organs (2006), Plant Cell Physiol., 47, 634-643.
[Lin 2008] Lin, A.P.; Hakala, K.W.; Weintraub, S.T.; McAlister-Henn, L. Suppression of metabolic defects of yeast isocitrate dehydrogenase and aconitase mutants by loss of citrate synthase (2008), Arch. Biochem. Biophys., 474, 205-212.
[Taylor 2008] Taylor, A.B.; Hu, G.; Hart, P.J.; McAlister-Henn, L. Allosteric motions in structures of yeast NAD+-specific isocitrate dehydrogenase (2008), J. Biol. Chem., 283, 10872-10880.
[Lemaitre 2007] Lemaitre, T.; Urbanczyk-Wochniak, E.; Flesch, V.; Bismuth, E.; Fernie, A.R.; Hodges, M. NAD-dependent isocitrate dehydrogenase mutants of Arabidopsis suggest the enzyme is not limiting for nitrogen assimilation (2007), Plant Physiol., 144, 1546-1558.
[Garcia 2009] Garcia, J.A.; Minard, K.I.; Lin, A.P.; McAlister-Henn, L. Disulfide bond formation in yeast NAD+-specific isocitrate dehydrogenase (2009), Biochemistry, 48, 8869-8878.
[McAlister-Henn 2012] McAlister-Henn, L. Ligand binding and structural changes associated with allostery in yeast NAD+-specific isocitrate dehydrogenase (2012), Arch. Biochem. Biophys., 519, 112-117.
[Lin 2011] Lin, A.P.; McAlister-Henn, L. Basis for half-site ligand binding in yeast NAD+-specific isocitrate dehydrogenase (2011), Biochemistry, 50, 8241-8250.
[Wang 2013] Wang, P.; Song, P.; Jin, M.; Zhu, G. Isocitrate dehydrogenase from Streptococcus mutans: biochemical properties and evaluation of a putative phosphorylation site at Ser102 (2013), PLoS ONE, 8, e58918.